One-compartment model highlighting the central role of glutamate as a buffer of C4/C5 intermediates in the brain
Central Role of Glutamate Metabolism in the Maintenance of Nitrogen Homeostasis in Normal and Hyperammonemic Brain. Arthur J. L. Cooper, et al. Biomolecules. 2016 Jun;6(2):16. PMC4919911, Figure 3

One-compartment model highlighting the central role of glutamate as a buffer of C4/C5 intermediates in the brain. The diagram shows the standard depictions of the TCA cycle and GABA shunt in the brain. In addition the diagram indicates how glutamate acts as a buffer for C5 intermediates (α-ketoglutarate, glutamine) and C4 intermediates (GABA, succinic semialdehyde (SSA), succinate, fumarate, oxaloacetate, aspartate, and asparagine). Key enzymes/metabolic pathways: 1, Aerobic glycolysis; 2, alanine aminotransferase; 3, lactate dehydrogenase; 4, pyruvate dehydrogenase complex; 5, metabolism of leucine and isoleucine (in part) to acetyl-CoA; 6, aspartate aminotransferase; 7, metabolism of histidine, arginine and proline resulting in the incorporation of 5-carbon units into glutamate; 8, glutamine synthetase; 9, glutaminase; 10, glutamate decarboxylase; 11, GABA aminotransferase; 12, succinic semialdehyde dehydrogenase; 13, anaplerotic metabolism of isoleucine (in part) and valine to succinyl-CoA; 14, asparagine synthetase; 15, asparaginase; 16, enzymes of the purine nucleotide cycle; 17, anaplerotic pyruvate carboxylase. Note that the pentose phosphate pathway is present in brain but is not included in this diagram. Also not shown are all the reaction intermediates and cofactors.

Automatic matches of the figure's words to Homo sapiens gene names (unchecked): CALR, AKR1B10
